Regulator: RAMP1
Type: protein
Organism: Homo sapiens
Identifier: O60894
Protein name: Receptor activity-modifying protein 1

Targets:
1. RAMP1 is a component of Amylin receptor 1 complex (complex). PMID 35324283
2. RAMP1 is a component of CGRP receptor complex (complex). PMID 24115156